Pathway: glycolysis
Organism: Corynebacterium diphtheriae (strain ATCC 700971 / NCTC 13129 / Biotype gravis)

Class: Carbohydrate degradation

Sub-pathway: D-glyceraldehyde 3-phosphate and glycerone phosphate from D-glucose
Step 2 of 4: Glucose-6-phosphate isomerase, gene pgi (DIP0832), UniProt Q6NIE5, EC 5.3.1.9
  alpha-D-glucose 6-phosphate = beta-D-fructose 6-phosphate [RHEA:11816]
  Location: Cytoplasm
  Evidence for the pathway: by sequence model

Sub-pathway: D-glyceraldehyde 3-phosphate from glycerone phosphate
Step 1 of 1: Triosephosphate isomerase, gene tpiA (DIP1308), UniProt Q6NH37, EC 5.3.1.1
  D-glyceraldehyde 3-phosphate = dihydroxyacetone phosphate [RHEA:18585]
  Location: Cytoplasm
  Function: Involved in the gluconeogenesis. Catalyzes stereospecifically the conversion of dihydroxyacetone phosphate (DHAP) to D-glyceraldehyde-3-phosphate (G3P).
  Evidence for the pathway: by sequence model

Sub-pathway: pyruvate from D-glyceraldehyde 3-phosphate
Step 2 of 5: Phosphoglycerate kinase, gene pgk (DIP1309), UniProt P62411, EC 2.7.2.3
  (2R)-3-phosphoglycerate + ATP = (2R)-3-phospho-glyceroyl phosphate + ADP [RHEA:14801]
  Location: Cytoplasm
  Evidence for the pathway: by sequence model
Step 3 of 5: 2,3-bisphosphoglycerate-dependent phosphoglycerate mutase, gene gpmA (DIP0389), UniProt Q6NJL2, EC 5.4.2.11
  (2R)-2-phosphoglycerate = (2R)-3-phosphoglycerate [RHEA:15901]
  Evidence for the pathway: by sequence model
Step 4 of 5: Enolase, gene eno (DIP0917), UniProt Q6NI61, EC 4.2.1.11
  (2R)-2-phosphoglycerate = phosphoenolpyruvate + H2O [RHEA:10164]
  Cofactors: Mg(2+)
  Location: Cytoplasm. Secreted. Cell surface
  Evidence for the pathway: by sequence model
